MNXR154006: 4 hydroxy 3 nitrophenylacetate amidase

Reaction: (3-nitro-4-oxidophenyl)acetate + H2O = NH4(+) + 4-hydroxyphenylacetate
Not balanced or not checked.
Compounds:
- (3-nitro-4-oxidophenyl)acetate (MNXM31169; chebi:71332), C8H5NO5, charge -2, SMILES O=C([O-])CC1=CC=C([O-])C([N+](=O)[O-])=C1
- H2O (WATER; mnx:WATER), H2O, charge 0, SMILES [H]O[H]
- NH4(+) (MNXM729302; chebi:28938), H4N, charge 1, SMILES [H][N+]([H])([H])[H]
- 4-hydroxyphenylacetate (MNXM735208; chebi:48999), C8H7O3, charge -1, SMILES O=C([O-])CC1=CC=C(O)C=C1

The same reaction in each source database:
- BiGG 4H3NPACAM (4 hydroxy 3 nitrophenylacetate amidase): Ammonium + 4-Hydroxyphenylacetate = H2O H2O + 4 Hydroxy 3 Nitro Phenylacetic acid C8H10NO2
- BiGG 4H3NPACAM_1 (4 hydroxy 3 nitrophenylacetate amidase): Ammonium + 4 Hydroxyphenylacetic acid C8H8O3 = H2O H2O + 4 Hydroxy 3 Nitro Phenylacetic acid C8H10NO2
